4 reactions in ModelSEED biochemistry, ordered through shared intermediates.

1. NADPH + H+ + CDP-4-dehydro-3,6-dideoxy-D-glucose <=> NADP + CDPparatose
  R04265, rxn02974; EC 1.-.-.-, 1.1.1.342; dG'0 -2.1 +/- 0.6 kcal/mol (eQuilibrator)
2. CDPparatose <=> CDPtyvelose
  CDP-3,6-dideoxy-D-glucose 2-epimerase, rxn02975; EC 5.1.3.10; dG'0 -0.2 +/- 0.0 kcal/mol (openTECR)
3. H+ + CDP-4-dehydro-3,6-dideoxy-D-glucose + NADH-P-OR-NOP <=> CDPparatose + NAD-P-OR-NOP
  RXN-9159.c, rxn25403
4. NADH + H+ + CDP-4-dehydro-3,6-dideoxy-D-glucose <=> NAD + CDPparatose
  RXN-9159.c.metaexp.NAD_NADH, rxn37408; dG'0 -2.1 +/- 0.6 kcal/mol (eQuilibrator)

These steps belong to the MetaCyc pathway CDP-tyvelose biosynthesis.
Classes: CDP-sugar Biosynthesis; Sugar Nucleotide Biosynthesis; Sugar Biosynthesis; Carbohydrate Biosynthesis
Contained in: superpathway of CDP-glucose-derived O-antigen building blocks biosynthesis
Contains: CDP-paratose biosynthesis